U11 small nuclear ribonucleoprotein
Organism: Homo sapiens
Source: HGNC, mainclass

Members (6):
- PDCD7, SLU7, SNRNP25, SNRNP35, SNRNP48, YBX1